L-valine biosynthesis in Polaromonas naphthalenivorans (strain CJ2)

Class: Amino-acid biosynthesis

Sub-pathway: L-valine from pyruvate
Step 2 of 4: Ketol-acid reductoisomerase (NADP(+)), gene ilvC (Pnap_1719), UniProt A1VN04, EC 1.1.1.86
  (2R)-2,3-dihydroxy-3-methylbutanoate + NADP(+) = (2S)-2-acetolactate + NADPH + H(+) [RHEA:22068]
  (2R,3R)-2,3-dihydroxy-3-methylpentanoate + NADP(+) = (S)-2-ethyl-2-hydroxy-3-oxobutanoate + NADPH + H(+) [RHEA:13493]
  Cofactors: Mg(2+)
  Evidence for the pathway: by sequence model
Step 3 of 4: Dihydroxy-acid dehydratase, gene ilvD (Pnap_2877), UniProt A1VR98, EC 4.2.1.9
  (2R)-2,3-dihydroxy-3-methylbutanoate => 3-methyl-2-oxobutanoate + H2O [RHEA:24809]
  (2R,3R)-2,3-dihydroxy-3-methylpentanoate => (S)-3-methyl-2-oxopentanoate + H2O [RHEA:27694]
  Cofactors: [2Fe-2S] cluster, Mg(2+)
  Function: Functions in the biosynthesis of branched-chain amino acids. Catalyzes the dehydration of (2R,3R)-2,3-dihydroxy-3-methylpentanoate (2,3-dihydroxy-3-methylvalerate) into 2-oxo-3-methylpentanoate (2-oxo-3-methylvalerate) and of (2R)-2,3-dihydroxy-3-methylbutanoate (2,3-dihydroxyisovalerate) into 2-oxo-3-methylbutanoate (2-oxoisovalerate), the penultimate precursor to L-isoleucine and L-valine, respectively.
  Evidence for the pathway: by sequence model
